(11E,13Z)-eicosadienoate (cpd25868) in ModelSEED biochemistry

formula C20H35O2, charge -1, mass 308.0; SMILES CCCCCC/C=C\C=C\CCCCCCCCCC(=O)[O-]; InChIKey UNFHLCKMPAPDAZ-UQGDGPGGSA-M

Synonyms: (11E,13Z)-eicosa-11,14-dienoate; (11E,13Z)-icosa-11,14-dienoate; (11E,13Z)-icosadienoate; trans-11-cis-13-eicosadienoate; trans-11-cis-13-eicosadienoic acid

MetaCyc CPD-9844

Formed in:
- H2O + NADP + eicosanal <=> NADPH + 6 H+ + (11E,13Z)-eicosadienoate (rxn36554, EC 1.2.1.5)
- H2O + NAD + eicosanal <=> NADH + 6 H+ + (11E,13Z)-eicosadienoate (rxn36555, EC 1.2.1.5)
Consumed in:
- NADPH + (11E,13Z)-eicosadienoate => H2O + NADP + 4 H+ + Abietal (rxn36599, EC 1.2.1.5)
- NADH + (11E,13Z)-eicosadienoate => H2O + NAD + 4 H+ + Abietal (rxn36600, EC 1.2.1.5)
- NADPH + (11E,13Z)-eicosadienoate => H2O + NADP + 4 H+ + levopimaradienal (rxn36607, EC 1.2.1.5)
- NADH + (11E,13Z)-eicosadienoate => H2O + NAD + 4 H+ + levopimaradienal (rxn36608, EC 1.2.1.5)
- NADPH + (11E,13Z)-eicosadienoate => H2O + NADP + 4 H+ + neoabietadienal (rxn36615, EC 1.2.1.5)
- NADH + (11E,13Z)-eicosadienoate => H2O + NAD + 4 H+ + neoabietadienal (rxn36616, EC 1.2.1.5)
- NADPH + (11E,13Z)-eicosadienoate => H2O + NADP + 4 H+ + Palustradienal (rxn36623, EC 1.2.1.5)
- NADH + (11E,13Z)-eicosadienoate => H2O + NAD + 4 H+ + Palustradienal (rxn36624, EC 1.2.1.5)
- NADPH + (11E,13Z)-eicosadienoate => H2O + NADP + 6 H+ + dehydroabietadienal (rxn36631, EC 1.2.1.5)
- NADH + (11E,13Z)-eicosadienoate => H2O + NAD + 6 H+ + dehydroabietadienal (rxn36632, EC 1.2.1.5)
- NADPH + (11E,13Z)-eicosadienoate => H2O + NADP + 4 H+ + Isopimaradienal (rxn36639, EC 1.2.1.5)
- NADH + (11E,13Z)-eicosadienoate => H2O + NAD + 4 H+ + Isopimaradienal (rxn36640, EC 1.2.1.5)